Text mining of the figure suggests these Homo sapiens genes: URI1, KLK15

Caption: The biosynthetic pathway of rifamorpholines A–E [].
Paper: Secondary Metabolites of the Genus Amycolatopsis: Structures, Bioactivities and Biosynthesis. Zhiqiang Song, et al. Molecules. 2021 Apr;26(7):1884. PMC8037709, F10
Pathway figure: Biosynthetic pathway of rifamorpholines A–E
